Reaction: 2 NADH (MNXM10) + 9H-fluoren-9-one (MNXM1717) + O2 (MNXM735438) = 3,4-Dihydroxy-3,4-dihydro-9-fluorenone (MNXM5496) + 2 NAD(+) (MNXM8)
Not balanced or not checked.

The same reaction in each source database:
- KEGG: Fluoren-9-one + Oxygen + 2 NADH <=> 3,4-Dihydroxy-3,4-dihydro-9-fluorenone + 2 NAD+
- ModelSEED: 2 NADH + O2 + 9-Fluorenone = 2 NAD + 3,4-Dihydroxy-3,4-dihydro-9-fluorenone

Names: R05435
EC numbers: 1.14.12.-
Source identifiers: KEGG R05435, ModelSEED rxn03735
MetaNetX MNXR109583
